A KEGG ortholog group

[Functional classification]
- KEGG Orthology (KO) > Brite Hierarchies > Protein families: signaling and cellular processes > Cilium and associated proteins
- Cilium and associated proteins > Motile cilia and associated proteins > Radial spoke

Name of this ortholog: radial spoke head protein 14
KEGG ortholog K25459
Symbol: RSPH14, RTDR1

[Genes in model organisms]
- Homo sapiens (human): RSPH14
- Mus musculus (house mouse): Rsph14
- Rattus norvegicus (rat): Rsph14
- Danio rerio (zebrafish): rsph14

[References]
- Zhou J et al. Isolation of genes from the rhabdoid tumor deletion region in chromosome band 22q11.2. Gene 241:133-41 (2000) PMID:10607907
